Organism: Homo sapiens
Source: CORUM
Cell line: HEK293T cells
Purification: coimmunoprecipitation
Reference: PMID 15972957

Subunits (4):
- AXIN1 (axin 1): Axin-1
- GSK3B (glycogen synthase kinase 3 beta): Glycogen synthase kinase-3 beta
- DVL1 (dishevelled segment polarity protein 1): Segment polarity protein dishevelled homolog DVL-1
- TSC2 (TSC complex subunit 2): Tuberin

Complex: TSC2-GSK3-AXIN-DVL complex
In the absence of Wnt, tuberin (TSC2) co-immunoprecipitated GSK3, Axin, and to a minimal extent, Dsh/DVL1. On Wnt stimulation, significantly more tuberin was associated with Dsh but the amount of GSK3 or Axin associated with TSC2 decreased significantly. The inverse relationship of tuberin interaction between Dsh and GSK3/Axin is consistent with the putative role of Dsh in promoting the disassembly of the beta-catenin degradation complex and in doing so, associating with TSC2. Since the authors did not specify GSK3 and Dsh/DVL, we used isoforms GSK3B and DVL1, respectively.
Synonyms: TSC2-GSK3-AXIN-Dsh complex
Functions: regulation of Wnt signaling pathway; TSC1-TSC2 complex
